Organism: Homo sapiens

Regulation collected from pathway and interaction resources:
MYC (Myc proto-oncogene protein) inhibits [this gene product] [SPIKE; PMID 17093053]
AR (Androgen receptor) regulates transcription of [this gene product] [HTRIdb; PMID 20610535]
FOXP3 (Forkhead box protein P3) regulates transcription of [this gene product] [HTRIdb; PMID 20554955]

Intercellular roles and location: cell surface, intracellular, plasma membrane transmembrane, receptor, transmembrane, transmembrane predicted

Target: EVI2A
Identifier: P22794
Protein name: Protein EVI2A